(2R)-2-hydroxy-4-(methylsulfanyl)butanoate + NADP(+) = 4-methylsulfanyl-2-oxobutanoate + NADPH + H(+)
Rhea reaction RHEA:64468

Left side:
- (2R)-2-hydroxy-4-(methylsulfanyl)butanoate: CHEBI:155852; formula C5H9O3S, charge -1; SMILES CSCC[C@@H](O)C(=O)[O-]
- NADP(+) [NADP(3−)]: CHEBI:58349; formula C21H25N7O17P3, charge -3; SMILES NC(=O)c1ccc[n+]([C@@H]2O[C@H](COP(=O)([O-])OP(=O)([O-])OC[C@H]3O[C@@H](n4cnc5c(N)ncnc54)[C@H](OP(=O)([O-])[O-])[C@@H]3O)[C@@H](O)[C@H]2O)c1
Right side:
- 4-methylsulfanyl-2-oxobutanoate [4-methylthio-2-oxobutanoate]: CHEBI:16723; formula C5H7O3S, charge -1; SMILES CSCCC(=O)C(=O)[O-]
- NADPH [NADPH(4−)]: CHEBI:57783; formula C21H26N7O17P3, charge -4; SMILES NC(=O)C1=CN([C@@H]2O[C@H](COP(=O)([O-])OP(=O)([O-])OC[C@H]3O[C@@H](n4cnc5c(N)ncnc54)[C@H](OP(=O)([O-])[O-])[C@@H]3O)[C@@H](O)[C@H]2O)C=CC1
- H(+) [hydron]: CHEBI:15378; formula H, charge 1; SMILES [H+]
Reaction SMILES (left to right): CSCC[C@@H](O)C(=O)[O-].NC(=O)C1=CC=C[N+]([C@@H]2O[C@H](COP(=O)([O-])OP(=O)([O-])OC[C@H]3O[C@@H](N4C=NC5=C4N=CN=C5N)[C@H](OP(=O)([O-])[O-])[C@@H]3O)[C@@H](O)[C@H]2O)=C1>>CSCCC(=O)C(=O)[O-].NC(=O)C1=CN([C@@H]2O[C@H](COP(=O)([O-])OP(=O)([O-])OC[C@H]3O[C@@H](N4C=NC5=C4N=CN=C5N)[C@H](OP(=O)([O-])[O-])[C@@H]3O)[C@@H](O)[C@H]2O)C=CC1.[H+]
Status: approved, chemically balanced.
Gene Ontology function: GO:0050578 (2R)-2-hydroxyacid dehydrogenase (NADP+) activity
Cross-references: MetaCyc RXN-9753
Comment: Published in: Summers, P.S., Nolte, K.D., Cooper, A.J.L., Borgeas, H., Leustek, T., Rhodes, D., and Hanson, A.D. (1998) Identification and stereospecificity of the first three enzymes of 3-dimethylsulfoniopropionate biosynthesis in a chlorophyte alga. Plant Physiol. 116, 369–378. DOI:10.1104/pp.116.1.369
Specific form of: a (2R)-2-hydroxycarboxylate + NADP(+) = a 2-oxocarboxylate + NADPH + H(+) (RHEA:35735)
